MNXR194767: dihydrolipoyl dehydrogenase

Reaction: NADH + Tetranorlipoic acid + H(+) = 2,4-Dimercaptobutanoic acid + NAD(+)
Mass and charge balanced.
Compounds:
- NADH (MNXM10; chebi:57945), C21H27N7O14P2, charge -2, SMILES NC(=O)C1=CN([C@@H]2O[C@H](COP(=O)([O-])OP(=O)([O-])OC[C@H]3O[C@@H](N4C=NC5=C4N=CN=C5N)[C@H](O)[C@@H]3O)[C@@H](O)[C@H]2O)C=CC1
- Tetranorlipoic acid (MNXM1133011; sabiorkM:31427), C4H6O2S2, charge 0, SMILES O=C(O)C1CCSS1
- H(+) (MNXM1; mnx:PROTON), H, charge 1, SMILES [H+]
- 2,4-Dimercaptobutanoic acid (MNXM1133010; sabiorkM:31426), C4H8O2S2, charge 0, SMILES O=C(O)C(S)CCS
- NAD(+) (MNXM8; chebi:57540), C21H26N7O14P2, charge -1, SMILES NC(=O)C1=CC=C[N+]([C@@H]2O[C@H](COP(=O)([O-])OP(=O)([O-])OC[C@H]3O[C@@H](N4C=NC5=C4N=CN=C5N)[C@H](O)[C@@H]3O)[C@@H](O)[C@H]2O)=C1
EC numbers: 1.8.1.4 (dihydrolipoyl dehydrogenase)

The same reaction in each source database:
- SABIO-RK 15305: NADH + H+ + Tetranorlipoic acid = NAD+ + 2,4-Dimercaptobutanoic acid
